endosulfan sulfate
Homo sapiens, Comparative Toxicogenomics Database, MeSH C544689

Interactions in context:
- [endosulfan sulfate co-treated with NR1I2 protein] results in increased expression of CYP2B6 mRNA (PMID 20361990)
- [endosulfan sulfate co-treated with NR1I2 protein] results in increased expression of CYP3A4 mRNA (PMID 20361990)
- endosulfan sulfate binds to and results in increased activity of NR1I2 protein (PMID 21115097)

Effects on cell and tissue processes:
- endosulfan sulfate results in increased lipid oxidation, in Neural Stem Cells, Cell Line, Tumor (PMID 25363902)
- [endosulfan sulfate results in increased lipid oxidation] which results in increased abundance of Lipid Peroxides, in Neural Stem Cells, Cell Line, Tumor (PMID 25363902)
- endosulfan sulfate results in increased positive regulation of cell death, in Neural Stem Cells, Cell Line, Tumor (PMID 25363902)
- endosulfan sulfate results in increased positive regulation of reactive oxygen species biosynthetic process, in Neural Stem Cells, Cell Line, Tumor (PMID 25363902)
- endosulfan sulfate results in decreased positive regulation of superoxide dismutase activity, in Neural Stem Cells, Cell Line, Tumor (PMID 25363902)
